Lennox-Gastaut syndrome
Organism: Homo sapiens
Source: DisGeNet, disease

Members (5):
CHD2, DNM1, GABRB3, MAPK10, SCN1A